Caption: Calculated mechanistic pathway for the reaction of 2,2,2‐trifluoroacetophenone with indole‐7‐carboxaldehyde
Paper: Carbon and Heteroatom Activation via N‐Heterocyclic Carbene‐Bound Dearomative Intermediates for Stereoselective Annulation Reactions. Carmela De Risi, et al. Chemistry. 2025 Oct 24;31(66). PMC12648464, S21
Pathway figure: Carbon and Heteroatom Activation via N‐Heterocyclic Carbene‐Bound Dearomative Intermediates for Stereoselective Annulation Reactions
